The P-Conotoxin Cystine Knot (P-CCK) Family (TC 8.B.22)
=======================================================

Transporter Classification Database family. Class 8: Accessory Factors Involved in Transport; subclass 8.B: Ribosomally synthesized protein/peptide toxins/agonists that target channels and carriers. Superfamily: Conotoxin Superfamily.

The P-CCK family of spasmodic conotoxins consists of several toxins. The structure of a synthetic construct of such a protein has been determined (1IXT; Miles et al. 2002).